A human signalling or metabolic network element (an asterisk marks a variant)

Definition
Ga2Cer -- GLA*

Steps
Step 1: The mutant GLA* fails to act on Ga2Cer (Digalactosylceramide).

Variants
2717v2 (GLA*)  GLA mutation, migalastat amenable

Metabolites
Digalactosylceramide (C06126)

Genes
GLA; galactosidase alpha (GeneID 2717)

This network is GLA mutation.
KEGG network element N00652, Homo sapiens
Type: Variant

Network maps
Sphingolipid degradation (nt06014)

Diseases
Sphingolipidosis (H00423)
Fabry disease (H00125)

References
Blanch LC et al. A sensitive mutation screening strategy for Fabry disease: detection of nine mutations in the alpha-galactosidase A gene. PMID:8807334
